Organism: Homo sapiens

Steps:

Step 1. Hydrolysis
Equation: GTP → GDP
Location: extrinsic component of cytoplasmic side of plasma membrane
Enzyme or catalyst: G alpha q [integral component of plasma membrane]
Regulated by: RGS
Where:
  G alpha q: any of GNAQ
  RGS: any of RGS1, RGS17, RGS20, RGS12, RGS13, RGS16, RGS5, RGS3, RGS19, RGS8, RGS4, RGS14, RGS9, RGS2, RGS10, RGS11, RGS18, RGS7, RGS6
References, PMID: 11604548

Members (20): GNAQ, RGS1, RGS10, RGS11, RGS12, RGS13, RGS14, RGS16, RGS17, RGS18, RGS19, RGS2, RGS20, RGS3, RGS4, RGS5, RGS6, RGS7, RGS8, RGS9

Name of the pathway: Negative regulation of heterotrimeric GPCR signaling pathway (through G alpha q and PLC beta) ( GPCR signaling (G alpha q) )
INOH (Pathway Commons 12) MI0025232

References, PMID: 11604548